Reaction: prostaglandin F2alpha + Ox-Thioredoxin = H(+) + prostaglandin H2 + Red-Thioredoxin
Mass and charge balanced.
Compounds:
- prostaglandin F2alpha (MNXM1364070; chebi:57404), C20H33O5, charge -1, SMILES CCCCC[C@H](O)/C=C/[C@@H]1[C@@H](C/C=C\CCCC(=O)[O-])[C@@H](O)C[C@H]1O
- Ox-Thioredoxin (MNXM729080; seedM:cpd27735), C10H13N4O4S2*4, charge 1, SMILES [*][NH2+]C1CSSCC(C([*])=O)NC(=O)C([*])NC(=O)C([*])NC1=O
- H(+) (MNXM1; mnx:PROTON), H, charge 1, SMILES [H+]
- prostaglandin H2 (MNXM730289; chebi:57405), C20H31O5, charge -1, SMILES CCCCC[C@H](O)/C=C/[C@@H]1[C@@H](C/C=C\CCCC(=O)[O-])[C@@H]2C[C@H]1OO2
- Red-Thioredoxin (MNXM741336; seedM:cpd28060), C10H14N4O4S2*4, charge 0, SMILES [*][NH2+]C(C[S-])C(=O)NC([*])C(=O)NC([*])C(=O)NC(CS)C([*])=O

The same reaction in each source database:
- ModelSEED: Prostaglandin H2 + Red-Thioredoxin = PGF2a + Ox-Thioredoxin

Names: prostamide/prostaglandin F2alpha synthase; RXN-12122.c; prostamide F synthase; prostamide/PGF synthase; prostamide/prostaglandin F synthase; tPGF synthase; thioredoxin:(5Z,9alpha,11alpha,13E,15S)-9,11-epidioxy-15-hydroxy-prosta-5,13-dienoate oxidoreductase
EC numbers: 1.11.1.20 (prostamide/prostaglandin F2alpha synthase)
Source identifiers: ModelSEED rxn22405
MetaNetX MNXR176272
